D-allose 6-phosphate (cpd40009) in ModelSEED biochemistry

formula C6H11O9P, charge -2; SMILES O=C[C@H](O)[C@H](O)[C@H](O)[C@H](O)COP(=O)([O-])[O-]; InChIKey VFRROHXSMXFLSN-BGPJRJDNSA-L

Synonyms: 6-O-phosphonato-D-allose; D-allose 6-phosphate dianion

ChEBI 58328

Formed in:
- ATP + D-Allose <=> ADP + H+ + D-allose 6-phosphate (rxn48934)
Consumed in:
- D-allose 6-phosphate <=> Allulose 6-phosphate (rxn49826)